Relations of Homo sapiens CUL1 in Comparative Toxicogenomics Database, through Pathway Commons
This database curates links between chemicals and genes. Its gene-to-gene pairs are inferred by rule, often only because both genes are linked to the same chemical, so the cited papers may not show a direct effect.

CUL1 is affected by 1-chloro-2,4-dinitrobenzene; Arsenic Trioxide [PMID 29633893]; CGP 52608 [PMID 28238834]; Glyphosate [PMID 31295307]; Resveratrol [PMID 23557933]; acrolein [PMID 32845096]; aflatoxin B1 [PMID 27153756]; all-trans-retinoic acid [PMID 15498508, 33167477]; aristolochic acid A [PMID 33212167]; atrazine [PMID 22378314]; benzo[a]pyrene [PMID 27901495]; benzo[a]pyrene diol epoxide I [PMID 19150397]; bisphenol A [PMID 28505145, 31601247]; bortezomib [PMID 17895889]; cadmium dichloride [PMID 26472689]; copper(II) sulfate [PMID 19549813]; decabromodiphenyl ether [PMID 31675489]; dicrotophos [PMID 28302478]; hydralazine [PMID 17183730]; imatinib methanesulfonate [PMID 19208803]; isobutanol [PMID 29432896]; ivermectin [PMID 32959892]; ozone [PMID 32845096]; paracetamol [PMID 21420995]; paraquat [PMID 21371552, 28619522].
CUL1 is affected by potassium dichromate [PMID 23718831]; sertraline [PMID 24865413]; tamibarotene [PMID 15498508]; trichostatin A [PMID 28542535]; valproic acid [PMID 17183730, 21427059, 23179753, 25979313, 28001369, 29154799].
CUL1 is in a complex with RORA.